Organism: Rattus norvegicus
Source: CORUM 5.0

Subunits:
Trpv1
Trpv2

Complex: Trpv1-Trpv2 complex